11,12-Dihydroxybenzo[a]pyrene
KEGG compound C18280
Also called: Benzo[a]pyrene-11,12-diol

Properties:
  Formula: C20H12O2
  Exact mass: 284.0837
  Mol weight: 284.31

Reactions:
  Benzo[a]pyrene-trans-11,12-dihydrodiol <=> 11,12-Dihydroxybenzo[a]pyrene (R09212, EC 1.3.-.-)
  Benzo[a]pyrene-cis-11,12-dihydrodiol <=> 11,12-Dihydroxybenzo[a]pyrene (R09216, EC 1.3.-.-)

Pathways:
  Polycyclic aromatic hydrocarbon degradation (map00624)
  Microbial metabolism in diverse environments (map01120)

Cross-references:
  CAS: 65277-41-0
  PubChem: 103061462
